SH3PXD2A
Type: protein
Organism: Homo sapiens
Identifier: Q5TCZ1
Protein name: SH3 and PX domain-containing protein 2A

Curated causal relations that act on it:
- SRC (Proto-oncogene tyrosine-protein kinase Src) up-regulates the activity of SH3PXD2A by phosphorylation at Tyr558 (LKYEEPEyDIPAFGF).
  Evidence (PMID 24174371; Homo sapiens): First, we observed that the co-expression of both activated Src and wild-type Tks5 stimulated gelatin degradation beyond that of Tks5 overexpression alone ( ). In melanoma cells Src dependent phosphorylation of Tks5 at tyrosine 557 is important for binding to Nck, for Nck recruitment to invadopodia, and for invadopodia associated matrix degradation activity .
  Evidence (PMID 20943948): Recently, we have shown that tyrosine kinase c-Src substrate Tks4 and Tks5 proteins are novel members of the organizer superfamily